Rienksma2014 - Genome-scale constraint-based metabolic model of M.tuberculosis (BioModels MODEL1411110000): Respiratory chain
Organism: Mycobacterium tuberculosis
3 reactions and 25 genes.

1. CYDB
   Oxygen + 2 Ubiquinol (n=7) -> 2 H2O + 2 Ubiquinone (n=7)  (cytoplasm)
   Genes: (Rv1622c and Rv1620c) or (Rv1622c and Rv1621c)

2. ATP
   ADP [cytoplasm] + Orthophosphate [cytoplasm] + 3 H+ [extracellular] -> ATP [cytoplasm] + 3 H+ [cytoplasm] + H2O [cytoplasm]
   Genes: Rv1308 and Rv1304 and Rv1311 and Rv1310 and Rv1305 and Rv1306 and Rv1309 and Rv1307

3. R02163a (NUO), EC 1.6.5.3
   5 H+ [cytoplasm] + NADH [cytoplasm] + Ubiquinone (n=7) [cytoplasm] -> NAD+ [cytoplasm] + 4 H+ [extracellular] + Ubiquinol (n=7) [cytoplasm]
   Genes: Rv3145 and Rv3146 and Rv3147 and Rv3148 and Rv3149 and Rv3150 and Rv3151 and Rv3152 and Rv3153 and Rv3154 and Rv3155 and Rv3156 and Rv3157 and Rv3158